MNXR96702: Choline kinase

Reaction: H(+) (MNXM1) + phosphocholine (MNXM229) + ADP (MNXM40333) = ATP (MNXM3) + choline (MNXM90)
Mass and charge balanced.
EC numbers: 2.7.1.32 (choline kinase)

The same reaction in each source database:
- BiGG CHOLK (Choline kinase): ADP C10H12N5O10P2 + H+ + Choline phosphate C5H13NO4P = ATP C10H12N5O13P3 + Choline C5H14NO
- BiGG CHOLK_m (Choline kinase): ADP C10H12N5O10P2 + H+ + Choline phosphate C5H13NO4P = ATP C10H12N5O13P3 + Choline C5H14NO
- KEGG R01021 (ATP:choline phosphotransferase): ATP + Choline <=> ADP + Choline phosphate
- MetaCyc CHOLINE-KINASE-RXN: choline + ATP => H+ + phosphocholine + ADP
- Rhea 12837: choline + ATP = phosphocholine + ADP + H(+)
- SABIO-RK 1310: ATP + Choline = ADP + Choline phosphate
- ModelSEED rxn00751 (ATP:choline phosphotransferase; Choline kinase; R01021; choline kinase; choline kinase (phosphorylating); choline phosphokinase; choline-ethanolamine kinase): ATP + Choline = ADP + H+ + Phosphocholine
- ModelSEED rxn38064 (CHOLINE-KINASE-RXN.n; ATP:choline phosphotransferase; Choline kinase; choline kinase; choline kinase (phosphorylating); choline phosphokinase; choline-ethanolamine kinase): ATP + Choline = ADP + H+ + Phosphocholine
- VMH CHOLK: ATP + Choline => h + ADP + choline phosphate(1-)
